Kinetic measurements of one enzymatic reaction
Arabidopsis thaliana: Sulfotransferases (EC 2.8.2).
  forward direction; rate law Michaelis-Menten; recombinant; pH 7.5, 25 °C; concentration(unknown compound) 0.1 mg/ml, Vmax 3.4e-08 katal g^-1, Vmax/Km((22R,23R)-28-Homobrassinolide) 0.0018 katal M^-1 g^-1, concentration((22R,23R)-28-Homobrassinolide) 3.8e-06 to 0.000133 M, concentration(3'-Phosphoadenylyl sulfate) 5e-06 M, Km((22R,23R)-28-Homobrassinolide) 1.9e-05 M

Reaction: 3'-Phosphoadenylyl sulfate + (22R,23R)-28-Homobrassinolide <-> Adenosine 3',5'-bisphosphate + (22R,23R)-28-Homobrassinolide 22-sulfate (SABIO-RK)
MetaNetX Reaction: MNXR173003